Oleanolic Acid
Rattus norvegicus, Comparative Toxicogenomics Database, MeSH D009828

Oleanolic Acid results in increased expression of mRNA:
- Cat, Ccnd1, Cdkn1a, Cxcl6, Gclc, Mt1a, Mt2, Myc, Nfe2l2, Nqo1, Orm1, Pcna (PMID 18706400)
- Mt1a, Mt2 (PMID 17637929)

Oleanolic Acid results in decreased expression of mRNA:
- Cyp1a2, Cyp2e1 (PMID 18706400)

Oleanolic Acid results in increased expression of protein:
- Mt1a, Mt2 (PMID 17637929)

Oleanolic Acid analog results in decreased expression of mRNA:
- Col1a1 (PMID 17922224)

Oleanolic Acid binds to protein:
- Trpv1 (PMID 30496739)

Interactions in context:
- Oleanolic Acid analog inhibits the reaction [Carbon Tetrachloride results in increased expression of ACTA2 mRNA] (PMID 17922224)
- Oleanolic Acid inhibits the reaction [Ethanol results in increased expression of and results in increased activity of ADH1 protein] (PMID 25111957)
- [Fructose co-treated with Oleanolic Acid] results in increased expression of AKT1 mRNA (PMID 24704288)
- Oleanolic Acid inhibits the reaction [Ethanol results in increased activity of CAT protein] (PMID 25111957)
- Oleanolic Acid inhibits the reaction [Ethanol results in increased expression of and results in increased activity of CYP2E1 protein] (PMID 25111957)
- Oleanolic Acid inhibits the reaction [Ethanol results in decreased expression of and results in decreased activity of GSR protein] (PMID 25111957)
- Oleanolic Acid inhibits the reaction [Ethanol results in decreased expression of HMOX1 protein] (PMID 25111957)
- Oleanolic Acid inhibits the reaction [Fructose results in increased expression of INS1 protein] (PMID 24704288)
- [Fructose co-treated with Oleanolic Acid] results in increased expression of INSR mRNA (PMID 24704288)
- [Fructose co-treated with Oleanolic Acid] results in increased expression of IRS1 mRNA (PMID 24704288)
- [Fructose co-treated with Oleanolic Acid] results in increased expression of IRS1 protein (PMID 24704288)
- Oleanolic Acid inhibits the reaction [Fructose results in increased phosphorylation of IRS1 protein] (PMID 24704288)
- Oleanolic Acid inhibits the reaction [Ethanol results in decreased expression of NFE2L2 protein] (PMID 25111957)
- Oleanolic Acid promotes the reaction [Ethanol affects the localization of NFE2L2 protein] (PMID 25111957)
- [Fructose co-treated with Oleanolic Acid] results in increased expression of PIK3C2G mRNA (PMID 24704288)
- Oleanolic Acid inhibits the reaction [Ethanol results in decreased expression of SOD1 protein] (PMID 25111957)

Effects on cell and tissue processes:
- Oleanolic Acid inhibits the reaction [Gentamicins results in decreased glomerular filtration], in Kidney (PMID 19548288)
- Oleanolic Acid inhibits the reaction [Ethanol results in decreased glutathione biosynthetic process], in Liver (PMID 25111957)
- Oleanolic Acid inhibits the reaction [Ethanol results in decreased superoxide dismutase activity], in Liver (PMID 25111957)
